Pathway: UMP biosynthesis via de novo pathway
Organism: Mesocricetus auratus (Golden hamster)

Class: Pyrimidine metabolism

Sub-pathway: (S)-dihydroorotate from bicarbonate
Step 1 of 3: Multifunctional protein CAD, gene CAD, UniProt P08955, EC 6.3.5.5, 3.5.1.2, 6.3.4.16, 2.1.3.2, 3.5.2.3
  hydrogencarbonate + L-glutamine + 2 ATP + H2O = carbamoyl phosphate + L-glutamate + 2 ADP + phosphate + 2 H(+) [RHEA:18633] PMID:9218000
  L-glutamine + H2O = L-glutamate + NH4(+) [RHEA:15889]
  hydrogencarbonate + NH4(+) + 2 ATP = carbamoyl phosphate + 2 ADP + phosphate + 2 H(+) [RHEA:18029]
  carbamoyl phosphate + L-aspartate = N-carbamoyl-L-aspartate + phosphate + H(+) [RHEA:20013] PMID:9218000
  (S)-dihydroorotate + H2O = N-carbamoyl-L-aspartate + H(+) [RHEA:24296] PMID:9218000
  Cofactors: Zn(2+), Mg(2+), Mn(2+)
  Regulation: Allosterically regulated and controlled by phosphorylation. 5-phosphoribose 1-diphosphate (PRPP) is an activator while UMP and UTP are inhibitors of the CPSase reaction.
  Location: Cytoplasm. Nucleus
  Function: Multifunctional protein that encodes the first 3 enzymatic activities of the de novo pyrimidine pathway: carbamoylphosphate synthetase (CPSase; EC 6.3.5.5), aspartate transcarbamylase (ATCase; EC 2.1.3.2) and dihydroorotase (DHOase; EC 3.5.2.3). The CPSase-function is accomplished in 2 steps, by a glutamine-dependent amidotransferase activity (GATase) that binds and cleaves glutamine to produce ammonia, followed by an ammonium-dependent carbamoyl phosphate synthetase, which reacts with the ammonia, hydrogencarbonate and ATP to form carbamoyl phosphate. The endogenously produced carbamoyl phosphate is sequestered and channeled to the ATCase active site. ATCase then catalyzes the formation of carbamoyl-L-aspartate from L-aspartate and carbamoyl phosphate. In the last step, DHOase catalyzes the cyclization of carbamoyl aspartate to dihydroorotate.
Step 2 of 3: Multifunctional protein CAD, gene CAD, UniProt P08955, EC 6.3.5.5, 3.5.1.2, 6.3.4.16, 2.1.3.2, 3.5.2.3
  hydrogencarbonate + L-glutamine + 2 ATP + H2O = carbamoyl phosphate + L-glutamate + 2 ADP + phosphate + 2 H(+) [RHEA:18633] PMID:9218000
  L-glutamine + H2O = L-glutamate + NH4(+) [RHEA:15889]
  hydrogencarbonate + NH4(+) + 2 ATP = carbamoyl phosphate + 2 ADP + phosphate + 2 H(+) [RHEA:18029]
  carbamoyl phosphate + L-aspartate = N-carbamoyl-L-aspartate + phosphate + H(+) [RHEA:20013] PMID:9218000
  (S)-dihydroorotate + H2O = N-carbamoyl-L-aspartate + H(+) [RHEA:24296] PMID:9218000
  Cofactors: Zn(2+), Mg(2+), Mn(2+)
  Regulation: Allosterically regulated and controlled by phosphorylation. 5-phosphoribose 1-diphosphate (PRPP) is an activator while UMP and UTP are inhibitors of the CPSase reaction.
  Location: Cytoplasm. Nucleus
Step 3 of 3: Multifunctional protein CAD, gene CAD, UniProt P08955, EC 6.3.5.5, 3.5.1.2, 6.3.4.16, 2.1.3.2, 3.5.2.3
  hydrogencarbonate + L-glutamine + 2 ATP + H2O = carbamoyl phosphate + L-glutamate + 2 ADP + phosphate + 2 H(+) [RHEA:18633] PMID:9218000
  L-glutamine + H2O = L-glutamate + NH4(+) [RHEA:15889]
  hydrogencarbonate + NH4(+) + 2 ATP = carbamoyl phosphate + 2 ADP + phosphate + 2 H(+) [RHEA:18029]
  carbamoyl phosphate + L-aspartate = N-carbamoyl-L-aspartate + phosphate + H(+) [RHEA:20013] PMID:9218000
  (S)-dihydroorotate + H2O = N-carbamoyl-L-aspartate + H(+) [RHEA:24296] PMID:9218000
  Cofactors: Zn(2+), Mg(2+), Mn(2+)
  Regulation: Allosterically regulated and controlled by phosphorylation. 5-phosphoribose 1-diphosphate (PRPP) is an activator while UMP and UTP are inhibitors of the CPSase reaction.
  Location: Cytoplasm. Nucleus
  Function: Multifunctional protein that encodes the first 3 enzymatic activities of the de novo pyrimidine pathway: carbamoylphosphate synthetase (CPSase; EC 6.3.5.5), aspartate transcarbamylase (ATCase; EC 2.1.3.2) and dihydroorotase (DHOase; EC 3.5.2.3). The CPSase-function is accomplished in 2 steps, by a glutamine-dependent amidotransferase activity (GATase) that binds and cleaves glutamine to produce ammonia, followed by an ammonium-dependent carbamoyl phosphate synthetase, which reacts with the ammonia, hydrogencarbonate and ATP to form carbamoyl phosphate. The endogenously produced carbamoyl phosphate is sequestered and channeled to the ATCase active site. ATCase then catalyzes the formation of carbamoyl-L-aspartate from L-aspartate and carbamoyl phosphate. In the last step, DHOase catalyzes the cyclization of carbamoyl aspartate to dihydroorotate.
